One subsystem of iEKO11_1354, a genome-scale metabolic model of Escherichia coli KO11FL: 26 reactions and 22 genes.

1. Phosphoribosylaminoimidazole carboxylase (mutase rxn), EC 5.4.99.18
   5-amino-1-(5-phospho-D-ribosyl)imidazole-4-carboxylate ⇌ 5-phosphoribosyl-5-carboxyaminoimidazole  (cytosol)
   Genes: EKO11_3324

2. Aspartate carbamoyltransferase, EC 2.1.3.2
   L-Aspartate + Carbamoyl phosphate → N-Carbamoyl-L-aspartate + H+ + Phosphate  (cytosol)
   Genes: (EKO11_4067 and EKO11_4066) or EKO11_4066

3. Dihydroorotase, EC 3.5.2.3
   (S)-Dihydroorotate + H2O ⇌ N-Carbamoyl-L-aspartate + H+  (cytosol)
   Genes: EKO11_2771

4. CTP synthase (glutamine), EC 6.3.4.2
   ATP + L-Glutamine + H2O + UTP → ADP + CTP + L-Glutamate + 2 H+ + Phosphate  (cytosol)
   Genes: EKO11_0988

5. Dihydoorotic acid dehydrogenase (quinone8)
   (S)-Dihydroorotate + Ubiquinone-8 → Orotate + Ubiquinol-8  (cytosol)
   Genes: EKO11_2885

6. Orotate phosphoribosyltransferase, EC 2.4.2.10
   Orotidine 5'-phosphate + Diphosphate ⇌ Orotate + 5-Phospho-alpha-D-ribose 1-diphosphate  (cytosol)
   Genes: EKO11_0081

7. Glutamine phosphoribosyldiphosphate amidotransferase, EC 2.4.2.14
   L-Glutamine + H2O + 5-Phospho-alpha-D-ribose 1-diphosphate → L-Glutamate + Diphosphate + 5-Phospho-beta-D-ribosylamine  (cytosol)
   Genes: EKO11_1453

8. Phosphoribosylglycinamide synthase, EC 6.3.4.13
   ATP + Glycine + 5-Phospho-beta-D-ribosylamine ⇌ ADP + N1-(5-Phospho-D-ribosyl)glycinamide + H+ + Phosphate  (cytosol)
   Genes: EKO11_4315

9. Phosphoribosylglycinamide formyltransferase, EC 2.1.2.2
   10-Formyltetrahydrofolate + N1-(5-Phospho-D-ribosyl)glycinamide ⇌ N2-Formyl-N1-(5-phospho-D-ribosyl)glycinamide + H+ + 5,6,7,8-Tetrahydrofolate  (cytosol)
   Genes: EKO11_1234

10. Phosphoribosylformylglycinamidine synthase, EC 6.3.5.3
   ATP + N2-Formyl-N1-(5-phospho-D-ribosyl)glycinamide + L-Glutamine + H2O → ADP + 2-(Formamido)-N1-(5-phospho-D-ribosyl)acetamidine + L-Glutamate + H+ + Phosphate  (cytosol)
   Genes: EKO11_1176

11. Phosphoribosylaminoimidazole synthase, EC 6.3.3.1
   ATP + 2-(Formamido)-N1-(5-phospho-D-ribosyl)acetamidine → ADP + 5-amino-1-(5-phospho-D-ribosyl)imidazole + 2 H+ + Phosphate  (cytosol)
   Genes: EKO11_1235

12. Phosphoribosylaminoimidazole carboxylase, EC 6.3.4.18
   5-amino-1-(5-phospho-D-ribosyl)imidazole + ATP + Bicarbonate → 5-phosphoribosyl-5-carboxyaminoimidazole + ADP + H+ + Phosphate  (cytosol)
   Genes: EKO11_3325

13. Phosphoribosylaminoimidazolecarboxamide formyltransferase, EC 2.1.2.3
   10-Formyltetrahydrofolate + 5-Amino-1-(5-Phospho-D-ribosyl)imidazole-4-carboxamide ⇌ 5-Formamido-1-(5-phospho-D-ribosyl)imidazole-4-carboxamide + 5,6,7,8-Tetrahydrofolate  (cytosol)
   Genes: EKO11_4314

14. IMP cyclohydrolase, EC 2.1.2.3, 3.5.4.10
   H2O + IMP ⇌ 5-Formamido-1-(5-phospho-D-ribosyl)imidazole-4-carboxamide  (cytosol)
   Genes: EKO11_4314

15. GAR transformylase-T, EC 2.1.2.-
   ATP + Formate + N1-(5-Phospho-D-ribosyl)glycinamide → ADP + N2-Formyl-N1-(5-phospho-D-ribosyl)glycinamide + H+ + Phosphate  (cytosol)
   Genes: EKO11_1921

16. Dihydroorotic acid (menaquinone-8)
   (S)-Dihydroorotate + Menaquinone 8 → Menaquinol 8 + Orotate  (cytosol)
   Genes: EKO11_2885

17. Orotidine-5'-phosphate decarboxylase, EC 4.1.1.23
   H+ + Orotidine 5'-phosphate → CO2 + UMP  (cytosol)
   Genes: EKO11_2570

18. Phosphoribosylaminoimidazolesuccinocarboxamide synthase, EC 6.3.2.6
   5-amino-1-(5-phospho-D-ribosyl)imidazole-4-carboxylate + L-Aspartate + ATP → (S)-2-[5-Amino-1-(5-phospho-D-ribosyl)imidazole-4-carboxamido]succinate + ADP + H+ + Phosphate  (cytosol)
   Genes: EKO11_1259

19. Adenylosuccinate lyase, EC 4.3.2.2
   (S)-2-[5-Amino-1-(5-phospho-D-ribosyl)imidazole-4-carboxamido]succinate ⇌ 5-Amino-1-(5-Phospho-D-ribosyl)imidazole-4-carboxamide + Fumarate  (cytosol)
   Genes: EKO11_2703

20. Adenylsuccinate lyase, EC 4.3.2.2
   N6-(1,2-Dicarboxyethyl)-AMP ⇌ AMP + Fumarate  (cytosol)
   Genes: EKO11_2703

21. Fumarate dependent DHORD, EC 1.3.98.1
   (S)-Dihydroorotate + Fumarate → Orotate + Succinate  (cytosol)

22. Phosphoribosylaminoimidazolesuccinocarboxamide synthase, EC 6.3.2.6
   5-amino-1-(5-phospho-D-ribosyl)imidazole-4-carboxylate + L-Aspartate + ATP ⇌ (S)-2-[5-Amino-1-(5-phospho-D-ribosyl)imidazole-4-carboxamido]succinate + ADP + H+ + Phosphate  (cytosol)
   Genes: EKO11_1259

23. Adenylosuccinate synthase, EC 6.3.4.4
   L-Aspartate + GTP + IMP → N6-(1,2-Dicarboxyethyl)-AMP + GDP + 2 H+ + Phosphate  (cytosol)
   Genes: EKO11_4135

24. GMP reductase, EC 1.7.1.7
   GMP + 2 H+ + NADPH → IMP + NADP+ + Ammonium  (cytosol)
   Genes: EKO11_3811

25. IMP dehydrogenase, EC 1.1.1.205
   H2O + IMP + NAD+ → H+ + NADH + Xanthosine 5'-phosphate  (cytosol)
   Genes: EKO11_1225

26. GMP synthase, EC 6.3.5.2
   ATP + L-Glutamine + H2O + Xanthosine 5'-phosphate → AMP + L-Glutamate + GMP + 2 H+ + Diphosphate  (cytosol)
   Genes: EKO11_1226

Subsystem: Purine and Pyrimidine Biosynthesis